bisucaberin synthase
EC 6.3.2.64
Class: Ligases > Forming carbon-nitrogen bonds > Acid-D-amino-acid ligases (peptide synthases)
Systematic name: N1-hydroxy-N1-succinylcadaverine:N1-hydroxy-N1-succinylcadaverine ligase
Also called: pubC (gene name); BibC C-terminal domain

[Reaction]
  2 ATP + 2 N1-hydroxy-N1-succinylcadaverine = 2 AMP + 2 diphosphate + bisucaberin (overall reaction)
  (1a) ATP + 2 N1-hydroxy-N1-succinylcadaverine = AMP + diphosphate + bisucaberin B
  (1b) ATP + bisucaberin B = AMP + diphosphate + bisucaberin

[Reactions in KEGG]
  2 ATP + 2 N1-Hydroxy-N1-succinylcadaverine <=> 2 AMP + 2 Diphosphate + Bisucaberin (R13320)
  ATP + 2 N1-Hydroxy-N1-succinylcadaverine <=> AMP + Diphosphate + Bisucaberin B (R13318)
  ATP + Bisucaberin B <=> AMP + Diphosphate + Bisucaberin (R13319)

[Substrates]
  ATP; N1-hydroxy-N1-succinylcadaverine; bisucaberin B

[Products]
  AMP; diphosphate; bisucaberin; bisucaberin B

[Comment]
  Requires Mg2+. The enzyme, characterized from the bacterium Aliivibrio salmonicida, catalyses the last step in the biosynthesis of the siderophore bisucaberin. The enzyme catalyses the reaction in two steps - concatenation of two molecules of N1-hydroxy-N1-succinylcadaverine, followed by cyclization.

[Orthologs]
  bisucaberin synthase / N-hydroxy-cadaverine acylase (bibC, K28685)

[History]
  EC 6.3.2.64 created 2024

[References]
  Kadi N et al. Bisucaberin biosynthesis: an adenylating domain of the BibC multi-enzyme catalyzes cyclodimerization of N-hydroxy-N-succinylcadaverine. Chem Commun (Camb) 5119-21 (2008) PMID:18956041
